Organism: KI polyomavirus Stockholm 380
Specific function: Promotes efficient viral genome replication by accelerating both G1 and S phase progression of the cell cycle. Inhibits host PP2A by binding to the A subunit, thereby displacing lower affinity regulatory B subunit. Inactivation of PP2A in turn results in the transactivation of cyclin A and cyclin D1 promoters. Late during the infection cycle, ST may induce dephosphorylation of host MTOR, leading to the inhibition of cap-dependent translation. May establish and maintain high levels of viral genomes during persistent infection in cell culture.
Domains: Papo_T_antigen (PF02380)

## Associated metabolites
Cyclin D1

## Gene Ontology
Biological process: viral reproduction
Cellular component: host cell cytoplasm; host cell nucleus
Molecular function: metal ion binding

## References
PMID 17287263

Protein: Small t antigen (UniProt P0DOJ0, HMDBP12774); also called ST, ST-AG